# N6-L-Threonylcarbamoyladenine in tRNA + Sulfur donor + S-Adenosyl-L-methionine <=> 2-Thio-N6-L-threonylcarbamoyladenine in tRNA + L-Methionine + 5'-Deoxyadenosine
KEGG reaction R10650

[Equation]
N6-L-Threonylcarbamoyladenine in tRNA + Sulfur donor + S-Adenosyl-L-methionine <=> 2-Thio-N6-L-threonylcarbamoyladenine in tRNA + L-Methionine + 5'-Deoxyadenosine

[Compounds]
- S-Adenosyl-L-methionine (C00019, C15H22N6O5S)
- L-Methionine (C00073, C5H11NO2S)
- 5'-Deoxyadenosine (C05198, C10H13N5O3)
- Sulfur donor (C17023)
- N6-L-Threonylcarbamoyladenine in tRNA (C20751, C15H21N6O11P(C5H8O6PR)n(C5H8O6PR)n)
- 2-Thio-N6-L-threonylcarbamoyladenine in tRNA (C20754, C15H21N6O11PS(C5H8O6PR)n(C5H8O6PR)n)

[Substrate-product pairs]
- S-Adenosyl-L-methionine / L-Methionine (RC00021)
- N6-L-Threonylcarbamoyladenine in tRNA / 2-Thio-N6-L-threonylcarbamoyladenine in tRNA (RC03222)

[Enzymes]
- tRNA (N6-L-threonylcarbamoyladenosine37-C2)-methylthiotransferase (EC 2.8.4.5)
